Organism: Brucella melitensis biotype 1 (strain ATCC 23456 / CCUG 17765 / NCTC 10094 / 16M)

Member: Anhydro-N-acetylmuramic acid kinase, gene anmK (BMEI1046), UniProt Q8YGV9, EC 2.7.1.170
  1,6-anhydro-N-acetyl-beta-muramate + ATP + H2O = N-acetyl-D-muramate 6-phosphate + ADP + H(+) [RHEA:24952]
  Evidence for the pathway: by sequence model

Pathway: peptidoglycan recycling (cell wall biogenesis) in Brucella melitensis biotype 1 (strain ATCC 23456 / CCUG 17765 / NCTC 10094 / 16M).
